Pathway figure: Structure Elucidation for MALDI Mass Spectrometry Imaging Using Infrared Ion Spectroscopy
Paper: Structure Elucidation
for MALDI Mass Spectrometry
Imaging Using Infrared Ion Spectroscopy. Jelle L. Schuurman, et al. Anal Chem. 2025 Jun 16;97(25). PMC12224163, F1

Caption: Simplified l-lysine degradation pathway with two known diseases indicated pyridoxine-dependent epilepsy (PDE-ALDH7A1) and glutaric aciduria type 1 (GA1)
